Aflatoxin M1
Bos taurus, Comparative Toxicogenomics Database, MeSH D016607

Aflatoxin M1 results in decreased expression of mRNA:
- STAT3 (PMID 37422138)

Effects on cell and tissue processes:
- Aflatoxin M1 results in increased positive regulation of mitochondrial membrane potential, in Zygote (PMID 37422138)
- Aflatoxin M1 affects regulation of embryonic development, in Oocytes, Embryo, Mammalian (PMID 37422138)
